Reaction: Cbl + H(+) + vanillate = 3,4-dihydroxybenzoate + Methylcobalamin
Mass and charge balanced.
Compounds:
- Cbl (MNXM1104756; seedM:cpd00635), C62H87CoN13O14P, charge -2, SMILES CC1=C(C)C=C2C(=C1)N1C=[N+]2[C@H]2O[C@H](CO)[C@@H](OP(=O)([O-])O[C@H](C)CNC(=O)CC[C@@]3(C)C4=C(C)C5=[N+]6C(=CC7=C(CCC(N)=O)[C@](C)(CC(N)=O)C8=C(C)C9=[N+]%10[C@@](C)([C@@H]([C@@H]3CC(N)=O)N4[Co-4]16%10N78)[C@@](C)(CC(N)=O)[C@@H]9CCC(N)=O)C(C)(C)[C@@H]5CCC(N)=O)[C@H]2O
- H(+) (MNXM1; mnx:PROTON), H, charge 1, SMILES [H+]
- vanillate (MNXM982; chebi:16632), C8H7O4, charge -1, SMILES COC1=C(O)C=CC(C(=O)[O-])=C1
- 3,4-dihydroxybenzoate (MNXM1137687; chebi:36241), C7H5O4, charge -1, SMILES O=C([O-])C1=CC(O)=C(O)C=C1
- Methylcobalamin (MNXM727391; seedM:cpd12878), C63H90CoN13O14P, charge -1, SMILES CC1=C(C)C=C2C(=C1)N1C=[N+]2[C@H]2O[C@H](CO)[C@@H](OP(=O)([O-])O[C@H](C)CNC(=O)CC[C@@]3(C)C4=C(C)C5=[N+]6C(=CC7=C(CCC(N)=O)[C@](C)(CC(N)=O)C8=C(C)C9=[N+]%10[C@@](C)([C@@H]([C@@H]3CC(N)=O)N4[Co-3]16%10(C)N78)[C@@](C)(CC(N)=O)[C@@H]9CCC(N)=O)C(C)(C)[C@@H]5CCC(N)=O)[C@H]2O

The same reaction in each source database:
- KEGG: Vanillate + Cob(I)alamin <=> 3,4-Dihydroxybenzoate + Methylcobalamin
- ModelSEED: H+ + Cbl + Vanillate = Protocatechuate + Methylcobalamin

Names: R07668; methoxylated aromatic compound--corrinoid protein Co-methyltransferase
EC numbers: 1.2.3.-; 2.1.1.382 (methoxylated aromatic compound--corrinoid protein Co-methyltransferase)
Source identifiers: KEGG R07668, ModelSEED rxn07483
MetaNetX MNXR111263
